Curated chemical-gene interactions, Comparative Toxicogenomics Database
Organism: Mus musculus

Interactions in context:
- lonidamine inhibits the reaction [[the compound co-treated with Freund's Adjuvant co-treated with Pertussis Toxin co-treated with betadex] results in increased expression of CASP1 protein] (PMID 36577999)
- [the compound co-treated with Freund's Adjuvant co-treated with Pertussis Toxin co-treated with betadex] results in increased expression of CASP1 protein (PMID 36577999)
- Febuxostat inhibits the reaction [[the compound co-treated with Freund's Adjuvant] results in decreased expression of GOT2 mRNA] (PMID 29107957)
- Febuxostat inhibits the reaction [[the compound co-treated with Freund's Adjuvant] results in decreased expression of GOT2 protein] (PMID 29107957)
- [the compound co-treated with Freund's Adjuvant] results in decreased expression of GOT2 mRNA (PMID 29107957)
- [the compound co-treated with Freund's Adjuvant] results in decreased expression of GOT2 protein (PMID 29107957)
- lonidamine inhibits the reaction [[the compound co-treated with Freund's Adjuvant co-treated with Pertussis Toxin co-treated with betadex] results in increased expression of GSDMD protein] (PMID 36577999)
- [the compound co-treated with Freund's Adjuvant co-treated with Pertussis Toxin co-treated with betadex] results in increased expression of GSDMD protein (PMID 36577999)
- Cannabidiol inhibits the reaction [[the compound results in increased susceptibility to the compound] which results in increased expression of and results in increased secretion of IFNG protein] (PMID 30123217)
- [the compound results in increased susceptibility to the compound] which results in increased expression of and results in increased secretion of IFNG protein (PMID 30123217)
- Cannabidiol inhibits the reaction [[the compound results in increased susceptibility to the compound] which results in decreased expression of IL10 mRNA] (PMID 30123217)
- Cannabidiol promotes the reaction [[the compound results in increased susceptibility to the compound] which results in increased expression of and results in increased secretion of IL10 protein] (PMID 30123217)
- [the compound results in increased susceptibility to the compound] which results in decreased expression of IL10 mRNA (PMID 30123217)
- [the compound results in increased susceptibility to the compound] which results in increased expression of and results in increased secretion of IL10 protein (PMID 30123217)
- Cannabidiol inhibits the reaction [[the compound results in increased susceptibility to the compound] which results in increased expression of and results in increased secretion of IL17A protein] (PMID 30123217)
- [the compound results in increased susceptibility to the compound] which results in increased expression of and results in increased secretion of IL17A protein (PMID 30123217)
- lonidamine inhibits the reaction [[the compound co-treated with Freund's Adjuvant co-treated with Pertussis Toxin co-treated with betadex] results in increased expression of IL18 protein] (PMID 36577999)
- [the compound co-treated with Freund's Adjuvant co-treated with Pertussis Toxin co-treated with betadex] results in increased expression of IL18 protein (PMID 36577999)
- lonidamine inhibits the reaction [[the compound co-treated with Freund's Adjuvant co-treated with Pertussis Toxin co-treated with betadex] results in increased expression of IL1B protein] (PMID 36577999)
- [the compound co-treated with Freund's Adjuvant co-treated with Pertussis Toxin co-treated with betadex] results in increased expression of IL1B protein (PMID 36577999)
- lonidamine inhibits the reaction [[the compound co-treated with Freund's Adjuvant co-treated with Pertussis Toxin co-treated with betadex] inhibits the reaction [PYCARD protein binds to PYCARD protein]] (PMID 36577999)
- [the compound co-treated with Freund's Adjuvant co-treated with Pertussis Toxin co-treated with betadex] inhibits the reaction [PYCARD protein binds to PYCARD protein] (PMID 36577999)
- Cannabidiol inhibits the reaction [[the compound results in increased susceptibility to the compound] which results in increased expression of RORC mRNA] (PMID 30123217)
- [the compound results in increased susceptibility to the compound] which results in increased expression of RORC mRNA (PMID 30123217)
- Cannabidiol inhibits the reaction [[the compound results in increased susceptibility to the compound] which results in increased expression of TBX21 mRNA] (PMID 30123217)
- [the compound results in increased susceptibility to the compound] which results in increased expression of TBX21 mRNA (PMID 30123217)
- [the compound results in increased susceptibility to the compound] which results in increased expression of and results in increased secretion of TNF protein (PMID 30123217)

Effects on cell and tissue processes:
- [the compound co-treated with Pertussis Toxin co-treated with Freund's Adjuvant] results in decreased central nervous system myelination, in Spinal Cord (PMID 38823456)
- Quercetin inhibits the reaction [[the compound co-treated with Pertussis Toxin co-treated with Freund's Adjuvant] results in decreased central nervous system myelination], in Spinal Cord (PMID 38823456)
- lonidamine inhibits the reaction [[the compound co-treated with Freund's Adjuvant co-treated with Pertussis Toxin co-treated with betadex] results in increased leukocyte migration involved in immune response], in Spinal Cord (PMID 36577999)
- lonidamine inhibits the reaction [[the compound co-treated with Freund's Adjuvant co-treated with Pertussis Toxin co-treated with betadex] results in increased leukocyte migration involved in immune response], in Brain (PMID 36577999)
- [the compound co-treated with Freund's Adjuvant co-treated with Pertussis Toxin co-treated with betadex] results in increased leukocyte migration involved in immune response, in Spinal Cord (PMID 36577999)
- [the compound co-treated with Freund's Adjuvant co-treated with Pertussis Toxin co-treated with betadex] results in increased leukocyte migration involved in immune response, in Brain (PMID 36577999)
- lonidamine inhibits the reaction [[the compound co-treated with Freund's Adjuvant co-treated with Pertussis Toxin co-treated with betadex] results in increased leukocyte migration involved in inflammatory response], in Spinal Cord (PMID 36577999)
- [the compound co-treated with Freund's Adjuvant co-treated with Pertussis Toxin co-treated with betadex] results in increased leukocyte migration involved in inflammatory response, in Spinal Cord (PMID 36577999)
- lonidamine inhibits the reaction [[the compound co-treated with Freund's Adjuvant co-treated with Pertussis Toxin co-treated with betadex] results in decreased myelination], in Spinal Cord, Neurons (PMID 36577999)
- [the compound co-treated with Freund's Adjuvant co-treated with Pertussis Toxin co-treated with betadex] results in decreased myelination, in Spinal Cord, Neurons (PMID 36577999)
- Cannabidiol inhibits the reaction [the compound results in increased positive regulation of cellular extravasation], in Brain, Leukocytes, Mononuclear (PMID 30123217)
- Cannabidiol inhibits the reaction [the compound results in increased positive regulation of cellular extravasation], in Spinal Cord, Leukocytes, Mononuclear (PMID 30123217)
- [Cannabidiol results in increased positive regulation of leukocyte differentiation] inhibits the reaction [the compound results in increased positive regulation of cellular extravasation], in Brain, Leukocytes, Mononuclear (PMID 30123217)
- [Cannabidiol results in increased positive regulation of leukocyte differentiation] inhibits the reaction [the compound results in increased positive regulation of cellular extravasation], in Spinal Cord, Leukocytes, Mononuclear (PMID 30123217)
- the compound results in increased positive regulation of cellular extravasation, in Brain, Leukocytes, Mononuclear (PMID 30123217)
- the compound results in increased positive regulation of cellular extravasation, in Spinal Cord, Leukocytes, Mononuclear (PMID 30123217)
- [the compound co-treated with Pertussis Toxin co-treated with Freund's Adjuvant] results in increased positive regulation of inflammatory response, in Spinal Cord (PMID 38823456)
- Quercetin inhibits the reaction [[the compound co-treated with Pertussis Toxin co-treated with Freund's Adjuvant] results in increased positive regulation of inflammatory response], in Spinal Cord (PMID 38823456)
- Cannabidiol inhibits the reaction [the compound results in increased positive regulation of leukocyte chemotaxis], in Brain, Myeloid-Derived Suppressor Cells (PMID 30123217)
- Cannabidiol inhibits the reaction [the compound results in increased positive regulation of leukocyte chemotaxis], in Spinal Cord, Myeloid-Derived Suppressor Cells (PMID 30123217)
- the compound results in increased positive regulation of leukocyte chemotaxis, in Brain, Myeloid-Derived Suppressor Cells (PMID 30123217)
- the compound results in increased positive regulation of leukocyte chemotaxis, in Spinal Cord, Myeloid-Derived Suppressor Cells (PMID 30123217)
- [Cannabidiol results in increased positive regulation of leukocyte differentiation] inhibits the reaction [the compound results in increased positive regulation of T cell extravasation], in Brain, CD4-Positive T-Lymphocytes (PMID 30123217)
- [Cannabidiol results in increased positive regulation of leukocyte differentiation] inhibits the reaction [the compound results in increased positive regulation of T cell extravasation], in Spinal Cord, CD4-Positive T-Lymphocytes (PMID 30123217)
- [Cannabidiol results in increased positive regulation of leukocyte differentiation] inhibits the reaction [the compound results in increased positive regulation of T cell extravasation], in Brain, CD8-Positive T-Lymphocytes (PMID 30123217)
- [Cannabidiol results in increased positive regulation of leukocyte differentiation] inhibits the reaction [the compound results in increased positive regulation of T cell extravasation], in Spinal Cord, CD8-Positive T-Lymphocytes (PMID 30123217)
- [Cannabidiol results in increased positive regulation of leukocyte differentiation] inhibits the reaction [[the compound results in increased susceptibility to the compound] which results in increased expression of and results in increased secretion of IFNG protein], in Spleen, Leukocytes (PMID 30123217)
- [Cannabidiol results in increased positive regulation of leukocyte differentiation] inhibits the reaction [[the compound results in increased susceptibility to the compound] which results in increased expression of and results in increased secretion of IL17A protein], in Spleen, Leukocytes (PMID 30123217)
- [Cannabidiol results in increased positive regulation of leukocyte differentiation] inhibits the reaction [[the compound results in increased susceptibility to the compound] which results in increased positive regulation of T cell proliferation], in Spleen, Leukocytes (PMID 30123217)
- [Cannabidiol results in increased positive regulation of leukocyte differentiation] promotes the reaction [[the compound results in increased susceptibility to the compound] which results in increased expression of and results in increased secretion of IL10 protein], in Spleen, Leukocytes (PMID 30123217)
- [the compound co-treated with Pertussis Toxin co-treated with Freund's Adjuvant] results in increased positive regulation of monocyte extravasation, in Central Nervous System, Monocytes (PMID 38823456)
- Quercetin inhibits the reaction [[the compound co-treated with Pertussis Toxin co-treated with Freund's Adjuvant] results in increased positive regulation of monocyte extravasation], in Central Nervous System, Monocytes (PMID 38823456)
- Cannabidiol inhibits the reaction [the compound results in increased positive regulation of T cell extravasation], in Brain, CD4-Positive T-Lymphocytes (PMID 30123217)
- Cannabidiol inhibits the reaction [the compound results in increased positive regulation of T cell extravasation], in Spinal Cord, CD4-Positive T-Lymphocytes (PMID 30123217)
- Cannabidiol inhibits the reaction [the compound results in increased positive regulation of T cell extravasation], in Brain, CD8-Positive T-Lymphocytes (PMID 30123217)
- Cannabidiol inhibits the reaction [the compound results in increased positive regulation of T cell extravasation], in Spinal Cord, CD8-Positive T-Lymphocytes (PMID 30123217)
- the compound results in increased positive regulation of T cell extravasation, in Brain, CD4-Positive T-Lymphocytes (PMID 30123217)
- the compound results in increased positive regulation of T cell extravasation, in Spinal Cord, CD4-Positive T-Lymphocytes (PMID 30123217)
- the compound results in increased positive regulation of T cell extravasation, in Brain, CD8-Positive T-Lymphocytes (PMID 30123217)
- the compound results in increased positive regulation of T cell extravasation, in Spinal Cord, CD8-Positive T-Lymphocytes (PMID 30123217)
- [the compound results in increased susceptibility to the compound] which results in increased positive regulation of T cell proliferation, in Spleen, Leukocytes (PMID 30123217)
- [the compound co-treated with Pertussis Toxin co-treated with Freund's Adjuvant] results in increased positive regulation of T-helper 1 cell activation, in Spleen (PMID 38823456)
- Quercetin inhibits the reaction [[the compound co-treated with Pertussis Toxin co-treated with Freund's Adjuvant] results in increased positive regulation of T-helper 1 cell activation], in Spleen (PMID 38823456)

Compound: myelin oligodendrocyte glycoprotein (35-55) (MeSH C445081)
